probable acid phosphatase (PA0190)

Organism: Pseudomonas aeruginosa PAO1
Location: Periplasmic
Specific function: acid phosphatase activity, catalytic activity